Pathway figure: Mechanisms and pathways of plant immune inducers
Paper: Plant immune inducers from fundamental research to applications: Past achievements, current challenges, and future perspectives. Yanke Jiang, et al. Plant Commun. 2026 Mar 09;7(3). PMC12983259, F2

Caption: Mechanisms and pathways of plant immune inducers.Plant immune inducers activate signaling pathways that lead to the induction of plant immunity. After plant immune inducer recognition by specific receptors, MAPK signaling cascades and transcriptional reprogramming are initiated to promote disease resistance. Simultaneously, hormone signaling pathways, such as the SA signaling pathway, are activated, leading to an SAR response. ROSs are also induced, resulting in an ROS burst and a hypersensitive response (HR), which collectively contribute to resistance against pathogen infection. This figure was created using https://BioRender.com
